ARSI: pathway-derived functional interactions
Reactome functional interaction network. Organism: Homo sapiens.

ARSI is functionally linked, without direction, to [catalysis, inhibition] SUMF1.
ARSI is inhibited by (-) [inhibition] SUMF2.